septin 2
KEGG ortholog K16942
Symbol: SEPT2

Pathways:
* Bacterial invasion of epithelial cells (map05100)
* Shigellosis (map05131)

Functional classification:
* KEGG Orthology (KO) > Brite Hierarchies > Protein families: genetic information processing > Membrane trafficking
* KEGG Orthology (KO) > Brite Hierarchies > Protein families: signaling and cellular processes > Cilium and associated proteins
* KEGG Orthology (KO) > Brite Hierarchies > Protein families: signaling and cellular processes > Cytoskeleton proteins
* KEGG Orthology (KO) > Brite Hierarchies > Protein families: signaling and cellular processes > Exosome
* Membrane trafficking > Exocytosis > Calcium ion-dependent exocytosis > Septins
* Cilium and associated proteins > Motile cilia and associated proteins > Sperm associated proteins
* Cytoskeleton proteins > Eukaryotic cytoskeleton proteins > Septins > Septins > Group 2
* Exosome > Exosomal proteins > Exosomal proteins of haemopoietic cells  (B-cell, T-cell, DC-cell, reticulocyte, and mast cell)

Genes in model organisms:
* Homo sapiens (human): SEPTIN2
* Mus musculus (house mouse): Septin2
* Drosophila melanogaster (fruit fly): Septin1
* Rattus norvegicus (rat): Septin2
* Danio rerio (zebrafish): septin2

References:
* Mostowy S et al. Septins regulate bacterial entry into host cells. PLoS One 4:e4196 (2009) PMID:19145258
* Spiliotis ET et al. A mitotic septin scaffold required for Mammalian chromosome congression and segregation. Science 307:1781-5 (2005) PMID:15774761
